A KEGG ortholog group

Reactions catalysed:
- Hydrogen sulfide + Protein dithiol + 2 p-Benzoquinone <=> Protein-trisulfide + 2 Hydroquinone (R13227)

Pathways:
- Sulfur metabolism (map00920)
- Metabolic pathways (map01100)
- Microbial metabolism in diverse environments (map01120)
- Sulfur cycle (map01320)

Modules:
- Dissimilatory sulfate reduction, sulfate => H2S (M00596)

The ortholog described above: [DsrC]-trisulfide reductase subunit P
KEGG ortholog K27191
Symbol: dsrP

Cross-references:
- COG: COG5557

References:
- Pott AS and Dahl C. Sirohaem sulfite reductase and other proteins encoded by genes at the dsr locus of Chromatium vinosum are involved in the oxidation of intracellular sulfur. Microbiology 144 ( Pt 7):1881-94 (1998) PMID:9695921
- Venceslau SS et al. The "bacterial heterodisulfide" DsrC is a key protein in dissimilatory sulfur metabolism. Biochim Biophys Acta 1837:1148-64 (2014) doi:10.1016/j.bbabio.2014.03.007
